Pathway figure: Characterization of Gfat1 (zeppelin) and Gfat2, Essential Paralogous Genes Which Encode the Enzymes That Catalyze the Rate-Limiting Step in the Hexosamine Biosynthetic Pathway in Drosophila melanogaster
Paper: Characterization of Gfat1 (zeppelin) and Gfat2, Essential Paralogous Genes Which Encode the Enzymes That Catalyze the Rate-Limiting Step in the Hexosamine Biosynthetic Pathway in Drosophila melanogaster. Shawn Cotsworth, et al. Cells. 2022 Feb;11(3):448. PMC8834284, F1
Automatic matches of the figure's words to Homo sapiens gene names (unchecked): PGM3, UAP1, OGT

Caption: Schematic depiction of the Hexosamine Biosynthetic Pathway (HBP) showing the key metabolic inputs, the reaction steps, along with the enzymes/genes responsible for catalysis and the important outputs. Blue boxes correspond to the gene names in Drosophila melanogaster and green boxes correspond to the enzymes that they encode (see the Introduction). Modified from [,].
